Possible Homo sapiens genes, matched automatically to the figure's text: BCR, RRAS2, STAT3, CD40, PDK1, LDHA, HK2, FOXO1, TRAF3, PAX5, IRF4, F2, G6PD, MPC2

Caption: Overview of the metabolic pathways and stimulatory signals in activated B cells. Glucose has a pivotal role in the supply of energy and biomolecules. GLUT1 regulates glucose transport allowing glucose to fuel the glycolytic pathway and the TCA cycle within the mitochondria. The TCA cycle produces NADH and FADH2, which deliver electrons flux to the Electron Transport Chain for ATP generation during the oxidative phosphorylation. B cell metabolism can shunt from these pathways toward the pentose phosphate pathway (PPP) to increase nucleotide biosynthesis. In activated B cells, the high flux of glucose grants the biomolecules required for the cell expansion. Because of that, there is a large production of lactate and increased lipid synthesis. Fatty acid oxidation and glutaminolysis reactions are also increased to sustain the TCA cycle and replace the intermediates consumed in other biological processes. Stimulatory signals from the BCR and TLRs or from CD40 or BAFFR co-stimulatory molecules activate intra-cellular pathways with the recruitment of transcription factors leading to the transcription of glycolysis genes in the nucleus. The induction of the metabolic programs is under the control of numerous transcription factors, miRNA and enzymes that have positive (pointed arrow) or inhibitory (flattened arrow) effects. Only intermediates, transcription factors, enzymes and signaling molecules mentioned in the review are shown. α-KG, α-ketoglutarate; AMPK, AMP-activated protein kinase; ATP, adenosine triphosphate; BCR, B cell receptor; F1,6BP, Fructose 1,6-bisphosphate; F2,6BP, Fructose 2,6-bisphosphate; F6P, Fructose 6-phosphate; G6P, Glucose 6-phosphate; G6PD, Glucose-6-phosphate dehydrogenase; GPI1, glucose-6-phosphate isomerase; 6PGL, 6-Phosphogluconolactonase; GSK3, glycogen synthase kinase 3; HK2, Hexokinase 2; LDHA, lactate dehydrogenase A chain; OXPHOS, Oxidative phosphorylation; PEP, Phosphoenolpyruvate; PFK1, Phosphofructokinase 1; PFK2, Phosphofructokinase 2; PP2A, Protein phosphatase 2; TLR, Toll-like receptor.
Paper: Metabolic Program of Regulatory B Lymphocytes and Influence in the Control of Malignant and Autoimmune Situations. Cristian Iperi, et al. Front Immunol. 2021;12:735463. PMC8505885, F1
Pathway figure: Metabolic Program of Regulatory B Lymphocytes and Influence in the Control of Malignant and Autoimmune Situations
